MNXR194968: F-actin monooxygenase

Reaction: [G-actin]-L-methionine-(R)-S-oxide (MNXM1137319) + NADP(+) (MNXM5) + H2O (WATER) = [G-actin]-L-methionine (MNXM1137320) + O2 (MNXM735438) + NADPH (MNXM738702)
Not balanced or not checked.
Compounds:
- [G-actin]-L-methionine-(R)-S-oxide (MNXM1137319; sabiorkM:31672)
- NADP(+) (MNXM5; chebi:58349), C21H25N7O17P3, charge -3, SMILES NC(=O)C1=CC=C[N+]([C@@H]2O[C@H](COP(=O)([O-])OP(=O)([O-])OC[C@H]3O[C@@H](N4C=NC5=C4N=CN=C5N)[C@H](OP(=O)([O-])[O-])[C@@H]3O)[C@@H](O)[C@H]2O)=C1
- H2O (WATER; mnx:WATER), H2O, charge 0, SMILES [H]O[H]
- [G-actin]-L-methionine (MNXM1137320; sabiorkM:31673)
- O2 (MNXM735438; chebi:15379), O2, charge 0, SMILES O=O
- NADPH (MNXM738702; chebi:57783), C21H26N7O17P3, charge -4, SMILES NC(=O)C1=CN([C@@H]2O[C@H](COP(=O)([O-])OP(=O)([O-])OC[C@H]3O[C@@H](N4C=NC5=C4N=CN=C5N)[C@H](OP(=O)([O-])[O-])[C@@H]3O)[C@@H](O)[C@H]2O)C=CC1
EC numbers: 1.14.13.225 (F-actin monooxygenase)

The same reaction in each source database:
- SABIO-RK 15536: H+ + NADPH + O2 + [G-actin]-L-methionine = H2O + NADP+ + [G-actin]-L-methionine-(R)-S-oxide
